3= phnC phnD phnE phnE1 phnE2
2=phnC phnD phnE
1=phnC phnD phnE phnE1 phnE2
0= a non functional combination, ie phnC, or phnD are missing
-1= no evedince of this SS in organism






http://www.genome.jp/dbget-bin/www_bget?cpd:C06235

These are the curators' notes on the SEED subsystem ABC transporter alkylphosphonate (TC 3.A.1.9.1).